TLR8
Organism: Homo sapiens
Protein name: Toll-like receptor 8

Ligands in cell-cell communication lists:
1. RNASET2 (Ribonuclease T2): listed by CellPhoneDB v5, ICELLNET v2, OmniPath ligrecextra; ligand-receptor; Innate immune: TLR; PMID 31778653
2. (2R,3R)-2,3-Butanediol: listed by MetaLinksDB; metabolite binding; score 800
3. 24-Epibrassinolide: listed by MetaLinksDB; metabolite binding; score 360
4. ADP: listed by MetaLinksDB; metabolite binding; score 360
5. Adenosine triphosphate: listed by MetaLinksDB; metabolite binding; score 468
6. D-Mannose: listed by MetaLinksDB; metabolite binding; score 800
7. Glycerol: listed by MetaLinksDB; metabolite binding; score 840
8. L-Fucose: listed by MetaLinksDB; metabolite binding; score 510
9. PG(16:0/18:0): listed by MetaLinksDB; metabolite binding; score 586
10. Polyethylene glycol: listed by MetaLinksDB; metabolite binding; score 413
11. Sodium: listed by MetaLinksDB; metabolite binding; score 286
12. Sulfate: listed by MetaLinksDB; metabolite binding; score 800